MNXR156594: EX M00017

Reaction: (Z)-icos-13-enoic acid [side 1] = (Z)-icos-13-enoic acid [side 2]
Mass and charge balanced. Transport between compartments.
Compounds:
- (Z)-icos-13-enoic acid (MNXM24465; chebi:134479), C20H38O2, charge 0, SMILES CCCCCC/C=C\CCCCCCCCCCCC(=O)O

The same reaction in each source database:
- BiGG EX_M00017_e (EX M00017): 13Z-Eicosenoic Acid [model boundary] = 13Z-Eicosenoic Acid [extracellular]
- BiGG HMR_0288 (HMR 0288): 13Z-Eicosenoic Acid [cytosol] = 13Z-Eicosenoic Acid [extracellular]
- VMH HMR_0288: Paullinic acid [extracellular] => Paullinic acid [cytosol]
- VMH HMR_9741: Paullinic acid [lysosome] => Paullinic acid [cytosol]
